p-Coumaroyl-diketide-CoA
KEGG compound C17740
Also called: (4-Coumaroyl)acetyl-CoA

## Properties
* Formula: C32H44N7O19P3S
* Exact mass: 955.1626
* Mol weight: 955.7135

## Reactions
* p-Coumaroyl-CoA + Malonyl-CoA <=> p-Coumaroyl-diketide-CoA + CoA + CO2 (R08805, EC 2.3.1.218)
* p-Coumaroyl-diketide-CoA + p-Coumaroyl-CoA + H2O <=> Bisdemethoxycurcumin + 2 CoA + CO2 (R08807, EC 2.3.1.219)
* p-Coumaroyl-diketide-CoA + Feruloyl-CoA + H2O <=> Demethoxycurcumin + 2 CoA + CO2 (R08808, EC 2.3.1.217)

## Pathways
* Stilbenoid, diarylheptanoid and gingerol biosynthesis (map00945)
* Biosynthesis of secondary metabolites (map01110)

## Cross-references
* PubChem: 96024067
* ChEBI: 71215
